Glycan: (GalNAc)1 (GlcN)1 (Man)4
KEGG glycan G05506

Properties:
* Mass: 1030.9
* Composition: (GalNAc)1 (GlcN)1 (Man)4

Cross-references:
* CCSD
* GlyTouCan: G24307BY
* JCGGDB: JCGG-STR011716
